MED26 (mediator complex subunit 26)
Signalling relations curated in SPIKE. Organism: Homo sapiens.

Upstream: ATR regulates (effect not stated) MED26 by phosphorylation. QIN [Mu 2007, PMID 17478428]
Interacts with: CDK19 (Y2H) [PMID 17145710]; MED29 (Y2H) [PMID 17145710]; MED9 (Y2H) [PMID 17145710]; MED20 (Y2H) [PMID 17145710]; MED18 (Y2H) [PMID 17145710]; UBR5 (Y2H) [PMID 17145710]; MED17 (Y2H) [PMID 17145710]; MED15 (Y2H) [PMID 17145710]; MED30 (Y2H) [PMID 17145710]; ELL2 (Y2H) [PMID 17145710]; P4HB (Y2H) [PMID 17145710]; MED1 (Y2H) [PMID 17145710]; KPNA4 (Y2H) [PMID 17145710]; MED13L (Y2H) [PMID 17145710]; AFF4 (Y2H) [PMID 17145710]; MED14 (Y2H) [PMID 17145710]; TMPO (Y2H) [PMID 17145710]; CDK8 (Y2H) [PMID 17145710]; RECQL5 (Y2H) [PMID 17145710]; MED27 (Y2H) [PMID 17145710]; MED7 (Y2H) [PMID 17145710]; MED24 (Y2H) [PMID 17145710]; MED10 (Y2H) [PMID 17145710]; EIF4A1 (Y2H) [PMID 17145710]; DCD (Y2H) [PMID 17145710]
Interacts with: MED21 (Y2H) [PMID 17145710]; SMN1 (Y2H) [PMID 17145710]; GPN3 (Y2H) [PMID 17145710]; ADORA1 (IP) [PMID 16713569]; MED13 (Y2H) [PMID 17145710]; MED31 (Y2H) [PMID 17145710]; POLR2M (Y2H) [PMID 17145710]; DDX50 (Y2H) [PMID 17145710]; MED12 (Y2H) [PMID 17145710]; MED23 (Y2H) [PMID 17145710]; MED25 (Y2H) [PMID 17145710]; MED19 (Y2H) [PMID 17145710]; MED6 (Y2H) [PMID 17145710]; MED8 (Y2H) [PMID 17145710]; MED4 (Y2H) [PMID 17145710]; MED16 (Y2H) [PMID 17145710]; MED22 (Y2H) [PMID 17145710]; POLR2H (Y2H) [PMID 17145710]; POLR2F (Y2H) [PMID 17145710]; POLR2G (Y2H) [PMID 17145710]; POLR2D (Y2H) [PMID 17145710]; POLR2E (Y2H) [PMID 17145710]; POLR2B (Y2H) [PMID 17145710]; POLR2C (Y2H) [PMID 17145710]; POLR2A (Y2H) [PMID 17145710]
Interacts with: POLR2L (Y2H) [PMID 17145710]; POLR2I (Y2H) [PMID 17145710]; POLR2J (Y2H) [PMID 17145710]; MED11 (Y2H) [PMID 17145710]